N4y-N5x:C1b-*:C8x+C8y-C8x+C8y
KEGG reaction class RC00986 (atom-type changes at the reaction centre, the different atoms and the matched atoms)

## Substrate-product pairs
- Discadenine / N6-(Delta2-Isopentenyl)-adenine

## Reactions
- S-Adenosyl-L-methionine + N6-(Delta2-Isopentenyl)-adenine <=> 5'-Methylthioadenosine + Discadenine (R03726)

## Pathways
- Zeatin biosynthesis (rn00908)
- Biosynthesis of secondary metabolites (rn01110)
